# Alosetron Drug Metabolism Action Pathway (SMP0143399, PW145067)

Organism: Homo sapiens
Category: Metabolite Pathway / Drug Action

## Compounds and other labels in the diagram
Alosetron